TRIM13
Type: protein
Organism: Homo sapiens
Identifier: O60858
Protein name: E3 ubiquitin-protein ligase TRIM13

Curated causal relations that act on it:
Ionizing radiation (stimulus) up-regulates TRIM13 (indirect).
  Evidence (PMID 21333377; Homo sapiens, HEK-293 cell): These data suggest that irradiation causes RFP2 overexpression, which enhances ionizing radiation-induced apoptosis by increasing p53 stability and decreasing AKT kinase activity through MDM2 and AKT degradation.

Ub:E2 (complex: E2 conjugating enzyme, Ubiquitin) up-regulates the activity of TRIM13 by ubiquitination.
  Evidence (PMID 34199813; Homo sapiens): The ubiquitination process is mediated sequentially by three classes of enzymes consisting of a Ub-activating enzyme E1, a Ub-conjugating enzyme E2, and a Ub ligase E3. Ub is first activated by E1 in an adenosine 5′-triphosphate (ATP)-dependent manner t

TRIM13 (E3 ubiquitin-protein ligase TRIM13) destabilizes TRIM13 by polyubiquitination.
  Evidence (PMID 31744379; Homo sapiens): In this study, we showed that the N-degron pathway mediates ubiquitin (Ub)-dependent reticulophagy. During this 2-step process, the ER transmembrane E3 ligase TRIM13 undergoes auto-ubiquitination via lysine 63 (K63) linkage chains and acts as a ligand for the autophagic receptor SQSTM1/p62 (sequestosome 1).